Model depicting the circadian regulation of DNL by chronic cold exposure
Circadian lipid synthesis in brown fat maintains murine body temperature during chronic cold. Marine Adlanmerini, et al. Proc Natl Acad Sci U S A. 2019 Sep 10;116(37):18691-18699. PMC6744860, F7

Model depicting the circadian regulation of DNL by chronic cold exposure. In response to chronic cold stimulation, mTORC1 pathway is activated and triggers SREBP activity, as previously described (–). In parallel, chronic cold shift-advances REV-ERBα expression to the light phase and remodels its cistrome, targeting SREBP and DNL gene induction. Continuous activation of SREBP by mTORC1 combined with its circadian inhibition by REV-ERB results in the circadian expression of SREBP and DNL genes, which maximize thermogenic capacity and maintain body temperature during the light phase and fasting.
